Data on one enzyme class from the literature (BRENDA)
Reaction: 4-hydroxy-2-oxoheptanedioate = pyruvate + succinate semialdehyde
Reaction and mechanism in Escherichia coli: 4-hydroxy-2-oxoheptanedioate = pyruvate + succinate semialdehyde (rapid equilibrium random order mechanism) [Wang 2010]
Natural substrates and products in Escherichia coli: pyruvate + succinic semialdehyde -> 4-hydroxy-2-oxo-1,7-heptanedioate (product: enzyme lacks stereospecific control producing racemic mixtures of its physiological substrate, 4-hydroxy-2-oxo-1,7-heptanedioate) [Wang 2010]; 4-hydroxy-2-oxoheptanedioate -> pyruvate + succinate semialdehyde [Wang 2005]; 4-hydroxy-2-oxo-heptanedioate -> pyruvate + succinic semialdehyde [Rea 2007]; 4-hydroxy-2-oxoheptane-1,7-dioate -> pyruvate + succinate semialdehyde [Coincon 2012]
Substrates and products in Escherichia coli: 2-oxobutanoate + acetaldehyde -> ? [Wang 2010]; pyruvate + acetaldehyde -> 4-hydroxy-2-oxopentanoate (product: enzyme lacks stereospecific control producing racemic mixtures of 4-hydroxy-2-oxopentanoate i.e. HOPA) [Wang 2010]; pyruvate + butyraldehyde -> ? [Wang 2010]; pyruvate + DL-glyceraldehyde -> ? [Wang 2010]; pyruvate + glycolaldehyde -> ? [Wang 2010]; pyruvate + isobutyraldehyde -> ? [Wang 2010]; pyruvate + pentaldehyde -> ? [Wang 2010]; pyruvate + propionaldehyde -> ? [Wang 2010]; 3-deoxy-D-manno-oct-2-ulosonic acid -> ? (3-deoxy-D-manno-oct-2-ulosonic acid i.e. KDO) [Wang 2005]; 4-hydroxy-2-oxohexanoate -> ? [Wang 2005]; 4-hydroxy-2-oxopentanoate -> ? [Wang 2005]; the enzyme exhibits significant oxaloacetate decarboxylase activity, with a kcat value 2.4fold higher than the corresponding value for the aldol cleavage of 4-hydroxy-2-oxopentanoate [Wang 2005]; 4-hydroxy-2-oxopentanoic acid -> pyruvate + ? [Wang 2008]; (S)-4-hydroxy-2-oxopentanoate -> ? [Coincon 2012]; 2-oxo-3-methyl-4-hydroxypentanoate -> 2-oxobutyrate + acetaldehyde (efficient substrate) [Coincon 2012]
Metals and ions in Escherichia coli: Co2+ [Wang 2010]; Cd2+ (0.5 mM chloride salt, 4% relative activity, with 4-hydroxy-2-oxopentanoate as substrate) [Wang 2005]; Co2+ (0.5 mM chloride salt, 100% relative activity, with 4-hydroxy-2-oxopentanoate as substrate) [Wang 2005]; Cu2+ (0.5 mM chloride salt, 1% relative activity, with 4-hydroxy-2-oxopentanoate as substrate) [Wang 2005]; Fe2+ (0.5 mM chloride salt, 57% relative activity, with 4-hydroxy-2-oxopentanoate as substrate) [Wang 2005]; Mg2+ (0.5 mM chloride salt, 49% relative activity, with 4-hydroxy-2-oxopentanoate as substrate) [Wang 2005]; Mn2+ (0.5 mM chloride salt, 99% relative activity, with 4-hydroxy-2-oxopentanoate as substrate) [Wang 2005]; no activity with Ca2+, Fe3+, Cr3+ and Al3+ [Wang 2005]; Ni2+ (0.5 mM chloride salt, 11% relative activity, with 4-hydroxy-2-oxopentanoate as substrate) [Wang 2005]; Zn2+ (0.5 mM chloride salt, 73% relative activity, with 4-hydroxy-2-oxopentanoate as substrate) [Wang 2005]; H45A and H45Q mutant enzymes have 24fold and 69fold higher dissociation constants for Co2+ compared to the wild-type enzyme [Wang 2008]; Co2+ (required) [Coincon 2012]
Inhibitors (-) in Escherichia coli: 2-oxobutanoate (competitive inhibition) [Wang 2010]; 2-oxopentanoate (competitive inhibition) [Wang 2010]; 4-methyl-2-oxopentanoate (competitive inhibition) [Wang 2010]; glyoxylate (competitive inhibition) [Wang 2010]; pyruvate (competitive inhibition) [Wang 2010]; pyruvate [Wang 2005]; sodium oxalate [Wang 2005]
Ki in Escherichia coli: 0.4 mM for glyoxylate (pH 8.0, 25°C) [Wang 2010]; 0.5 mM for 2-oxobutanoate (pH 8.0, 25°C) [Wang 2010]; 0.51 mM for pyruvate (pH 8.0, 25°C) [Wang 2010]; 2.01 mM for pyruvate (pH 8.0, 25°C) [Wang 2010]; 3.6 mM for 2-oxopentanoate (pH 8.0, 25°C) [Wang 2010]; 6.98 mM for 4-methyl-2-oxopentanoate (pH 8.0, 25°C) [Wang 2010]; 0.0055 mM for sodium oxalate (pH 8.0, 25°C) [Wang 2005]; 0.53 mM for pyruvate (pH 8.0, 25°C) [Wang 2005]
KM in Escherichia coli: 5.6 mM for pyruvate (steady-state kinetic parameter, pH 8.0 and 25°C) [Wang 2010]; 9.1 mM for Succinic semialdehyde (Km(app) with pyruvate as carbonyl donor, pH 8.0 and 25°C) [Wang 2010]; 13.4 mM for Butyraldehyde (Km(app) with pyruvate as carbonyl donor, pH 8.0 and 25°C) [Wang 2010]; 32.9 mM for propionaldehyde (Km(app) with pyruvate as carbonyl donor, pH 8.0 and 25°C) [Wang 2010]; 33.3 mM for glycolaldehyde (Km(app) with pyruvate as carbonyl donor, pH 8.0 and 25°C) [Wang 2010]; 50.1 mM for acetaldehyde (Km(app) with 2-oxobutanoate as carbonyl donor, pH 8.0 and 25°C) [Wang 2010]; 62.1 mM for acetaldehyde (steady-state kinetic parameter, pH 8.0 and 25°C) [Wang 2010]; 62.9 mM for acetaldehyde (Km(app) with pyruvate as carbonyl donor, pH 8.0 and 25°C) [Wang 2010]; 73.8 mM for Isobutyraldehyde (Km(app) with pyruvate as carbonyl donor, pH 8.0 and 25°C) [Wang 2010]; 88.6 mM for DL-glyceraldehyde (Km(app) with pyruvate as carbonyl donor, pH 8.0 and 25°C) [Wang 2010]; 0.006 mM for 4-hydroxy-2-oxopentanoate (Km (app) with Co2+, pH 8.0, 25°C) [Wang 2005]; 0.0175 mM for 4-hydroxy-2-oxopentanoate (Km (app) with Mn2+, pH 8.0, 25°C) [Wang 2005]; 0.16 mM for 4-hydroxy-2-oxohexanoate (pH 8.0, 25°C) [Wang 2005]; 0.289 mM for 4-hydroxy-2-oxopentanoate (Km (app) with Mg2+, pH 8.0, 25°C) [Wang 2005]; 0.38 mM for 4-hydroxy-2-oxopentanoate (pH 8.0, 25°C) [Wang 2005]; 14.22 mM for 3-deoxy-D-manno-oct-2-ulosonic acid (i.e. KDO, pH 8.0, 25°C) [Wang 2005]; apparent Km values for Co2+ increase in the two mutants H45A and H45Q by about 800fold compared to the wild-type enzyme [Wang 2008]; 0.38 mM for 4-hydroxy-2-oxopentanoic acid (wild-type, pH 8.0, 25°C) [Wang 2008]; 16 mM for 4-hydroxy-2-oxopentanoic acid (H45Q mutant enzyme, pH 8.0, 25°C) [Wang 2008]; 38 mM for 4-hydroxy-2-oxopentanoic acid (H45A mutant enzyme, pH 8.0, 25°C) [Wang 2008]; 0.05 mM for 2-oxo-3-methyl-4-hydroxypentanoate (wild type enzyme, at pH 8.0 and 25°C) [Coincon 2012]; 0.35 mM for 4-hydroxy-2-oxoheptane-1,7-dioate (using H2O as solvent, in the presence of 0.5 mM Co2+, at pH 8.0 and 25°C) [Coincon 2012]; 0.38 mM for (S)-4-hydroxy-2-oxopentanoate (wild type enzyme, with 0.5 mM Co2+, at pH 8.0 and 25°C) [Coincon 2012]; 3.32 mM for (S)-4-hydroxy-2-oxopentanoate (mutant enzyme R70K, with 0.5 mM Co2+, at pH 8.0 and 25°C) [Coincon 2012]
kcat in Escherichia coli: 5.6 s-1 for DL-glyceraldehyde (Kcat(app) with pyruvate as carbonyl donor, pH 8.0 and 25°C) [Wang 2010]; 21.9 s-1 for acetaldehyde (Kcat(app) with 2-oxobutanoate as carbonyl donor, pH 8.0 and 25°C) [Wang 2010]; 64.9 s-1 for Isobutyraldehyde (Kcat(app) with pyruvate as carbonyl donor, pH 8.0 and 25°C) [Wang 2010]; 132.5 s-1 for Butyraldehyde (Kcat(app) with pyruvate as carbonyl donor, pH 8.0 and 25°C) [Wang 2010]; 175.5 s-1 for glycolaldehyde (Kcat(app) with pyruvate as carbonyl donor, pH 8.0 and 25°C) [Wang 2010]; 203.8 s-1 for Succinic semialdehyde (Kcat(app) with pyruvate as carbonyl donor, pH 8.0 and 25°C) [Wang 2010]; 205.4 s-1 for acetaldehyde (Kcat(app) with pyruvate as carbonyl donor, pH 8.0 and 25°C) [Wang 2010]; 219.5 s-1 for pyruvate (steady-state kinetic parameter, with acetaldehyde as aldehyde donor, pH 8.0 and 25°C) [Wang 2010]; 358.4 s-1 for propionaldehyde (Kcat(app) with pyruvate as carbonyl donor, pH 8.0 and 25°C) [Wang 2010]; 0.55 s-1 for 3-deoxy-D-manno-oct-2-ulosonic acid (i.e. KDO, pH 8.0, 25°C) [Wang 2005]; 229 s-1 for 4-hydroxy-2-oxohexanoate (pH 8.0, 25°C) [Wang 2005]; 353 s-1 for 4-hydroxy-2-oxopentanoate (pH 8.0, 25°C) [Wang 2005]; 0.17 s-1 for 4-hydroxy-2-oxopentanoic acid (H45Q mutant enzyme, pH 8.0, 25°C) [Wang 2008]; 4.5 s-1 for 4-hydroxy-2-oxopentanoic acid (H45A mutant enzyme, pH 8.0, 25°C) [Wang 2008]; 350 s-1 for 4-hydroxy-2-oxopentanoic acid (wild-type, pH 8.0, 25°C) [Wang 2008]; 11.8 s-1 for (S)-4-hydroxy-2-oxopentanoate (mutant enzyme R70K, with 0.5 mM Co2+, at pH 8.0 and 25°C) [Coincon 2012]; 14 s-1 for 2-oxo-3-methyl-4-hydroxypentanoate (wild type enzyme, at pH 8.0 and 25°C) [Coincon 2012]; 353.5 s-1 for (S)-4-hydroxy-2-oxopentanoate (wild type enzyme, with 0.5 mM Co2+, at pH 8.0 and 25°C) [Coincon 2012]; 361.5 s-1 for 4-hydroxy-2-oxoheptane-1,7-dioate (using H2O as solvent, in the presence of 0.5 mM Co2+, at pH 8.0 and 25°C) [Coincon 2012]
kcat/KM in Escherichia coli: 0.063 mM-1 s-1 for DL-glyceraldehyde (Kcat/Km(app) with pyruvate as carbonyl donor, pH 8.0 and 25°C) [Wang 2010]; 0.4 mM-1 s-1 for acetaldehyde (Kcat/Km(app) with 2-oxobutanoate as carbonyl donor, pH 8.0 and 25°C) [Wang 2010]; 0.9 mM-1 s-1 for Isobutyraldehyde (Kcat/Km(app) with pyruvate as carbonyl donor, pH 8.0 and 25°C) [Wang 2010]; 3.3 mM-1 s-1 for acetaldehyde (Kcat/Km(app) with pyruvate as carbonyl donor, pH 8.0 and 25°C) [Wang 2010]; 5.27 mM-1 s-1 for glycolaldehyde (Kcat/Km(app) with pyruvate as carbonyl donor, pH 8.0 and 25°C) [Wang 2010]; 9.9 mM-1 s-1 for Butyraldehyde (Kcat/Km(app) with pyruvate as carbonyl donor, pH 8.0 and 25°C) [Wang 2010]; 10.9 mM-1 s-1 for propionaldehyde (Kcat/Km(app) with pyruvate as carbonyl donor, pH 8.0 and 25°C) [Wang 2010]; 20 mM-1 s-1 for pentaldehyde (Kcat/Km(app) with pyruvate as carbonyl donor, pH 8.0 and 25°C) [Wang 2010]; 22.2 mM-1 s-1 for Succinic semialdehyde (Kcat/Km(app) with pyruvate as carbonyl donor, pH 8.0 and 25°C) [Wang 2010]; 0.03868 mM-1 s-1 for 3-deoxy-D-manno-oct-2-ulosonic acid (i.e. KDO, pH 8.0, 25°C) [Wang 2005]; 940 mM-1 s-1 for 4-hydroxy-2-oxopentanoate (pH 8.0, 25°C) [Wang 2005]; 1460 mM-1 s-1 for 4-hydroxy-2-oxohexanoate (pH 8.0, 25°C) [Wang 2005]; 0.011 mM-1 s-1 for 4-hydroxy-2-oxopentanoic acid (H45Q mutant enzyme, pH 8.0, 25°C) [Wang 2008]; 0.12 mM-1 s-1 for 4-hydroxy-2-oxopentanoic acid (H45A mutant enzyme, pH 8.0, 25°C) [Wang 2008]; 930 mM-1 s-1 for 4-hydroxy-2-oxopentanoic acid (wild-type, pH 8.0, 25°C) [Wang 2008]; 3.55 mM-1 s-1 for (S)-4-hydroxy-2-oxopentanoate (mutant enzyme R70K, with 0.5 mM Co2+, at pH 8.0 and 25°C) [Coincon 2012]; 941 mM-1 s-1 for (S)-4-hydroxy-2-oxopentanoate (wild type enzyme, with 0.5 mM Co2+, at pH 8.0 and 25°C) [Coincon 2012]; 1000 mM-1 s-1 for 4-hydroxy-2-oxoheptane-1,7-dioate (using H2O as solvent, in the presence of 0.5 mM Co2+, at pH 8.0 and 25°C) [Coincon 2012]
Function in Escherichia coli: metabolism (enzyme is involved in the catabolic pathway of hydroxyphenylacetate) [Wang 2005]; metabolism (enzyme is part of homoprotocatechuate degradation pathway) [Rea 2007]
Variants in Escherichia coli: R70A (replacement by site-specific mutagenesis results in an enzyme that lacks both aldolase and decarboxylase activities. The mutant enzyme is also unable to catalyze pyruvate proton exchange) [Wang 2005]; H45A (by site-directed mutagenesis, mutant enzyme has 24fold higher dissociation constant for Co2+ compared to the wild-type enzyme, apparent Km value for Co2+ increases by about 800fold compared to the wild-type enzyme, different kcat and km values) [Wang 2008]; H45Q (by site-directed mutagenesis, mutant enzyme has 69fold higher dissociation constant for Co2+ compared to the wild-type enzyme, apparent Km value for Co2+ increases by about 800fold compared to the wild-type enzyme, different kcat and km values) [Wang 2008]; D42A (inactive, the mutation leads to a concomitant loss of the metal ion) [Coincon 2012]; H45A (the mutation leads to a decrease in kcat of the enzyme by 78fold) [Coincon 2012]; H45Q (the mutation leads to a decrease in kcat of the enzyme by 2059fold) [Coincon 2012]; R70A (almost inactive) [Coincon 2012]; R70K (the mutation reduces catalytic efficiency by 270fold) [Coincon 2012]
Subunits in Escherichia coli: hexamer (6 * 28000) [Rea 2007]; trimer of dimers (x-ray crystallography) [Coincon 2012]
Molecular weight in Escherichia coli: 28000 Da (subunit, SDS-PAGE) [Wang 2005]; sizes of the native mutant enzymes are identical to that of the wild-type enzyme as determined by gel filtration [Wang 2008]; 28000 Da [Rea 2007]
pH range in Escherichia coli: 5-9 [Wang 2008]
Stability in Escherichia coli: the engineering results show that His45 has a structural and catalytic role. It is important for metal cofactor binding, possibly by proper positioning of a metal cofactor water ligand and is also involved in base catalysis. [Wang 2008]
Crystal structure in Escherichia coli: the active site of HpaI is formed by approx. 30 residues from adjacent dimers and consists of an approx. 15 A deep bell-shaped cleft with an approx. 12 A wide mouth. This broad entrance to the active site is predominantly lined with noncharged residues and a few positively charged residues [Wang 2010]; crystallization of apo-HpcH, because divalent metal ion is lost during the purification process, resulting in preparation of the inactive apo form of the enzyme, crystals grown using the hanging-drop vapour diffusion method [Rea 2007]; HpcHMg2+oxamate crystals grown with the addition of 10 mM magnesium chloride and sodium oxamate (substrate analogue), elucidation of active site architecture [Rea 2007]; in complex with substrate or products, hanging drop vapor diffusion method, using [Coincon 2012]
Cloning in Escherichia coli: HpaI wild type and R70A mutant expressed in Escherichia coli BL21(lambda DE3) under the control of the T7 promoter from expression plasmid pT7-7 [Wang 2005]; mutant HpaI enzymes expressed in Escherichia coli Bl21(lambda DE3) cells [Wang 2008]; HpcH gene expressed in Escherichia coli strain B834 (DE3) [Rea 2007]
Purification in Escherichia coli: wild type protein and R70A mutant protein purified to homogeneity using anion exchange, hydrophobic interaction, and gel filtration chormatography [Wang 2005]; by anion exchange, hydrophobic interaction, and gel filtration chormatography [Wang 2008]; metal affinity and size exclusion chromatography, Superdex 200 column used [Rea 2007]

Enzyme: EC 4.1.2.52: 4-hydroxy-2-oxoheptanedioate aldolase.
Class: Lyases > Carbon-carbon lyases > Aldehyde-lyases
Synonyms: 4-hydroxy-2-oxo-heptane-1,7-dioate aldolase, HpaI, HpcH
BRENDA pathways: 3-phenylpropionate degradation; 4-hydroxyphenylacetate degradation; gluconeogenesis; phenol degradation
KEGG pathways: Benzoate degradation; Microbial metabolism in diverse environments; Phenylalanine metabolism; Pyruvate metabolism; Tyrosine metabolism
MetaCyc pathways: 4-hydroxyphenylacetate degradation; methylgallate degradation; protocatechuate degradation I (meta-cleavage pathway); syringate degradation
Protein in Escherichia coli: studied in [Wang 2010, Rea 2007]; hpcH (Q47098) [Wang 2005, Wang 2008]; hpcH (B1IS70) [Coincon 2012]
Names used in Escherichia coli: HpaI [Wang 2010, Wang 2005, Wang 2008, Coincon 2012]; 4-hydroxy-2-oxo-heptane-1,7-dioate aldolase [Rea 2007]; HpcH [Rea 2007, Coincon 2012]

References:
[Wang 2010] Wang, W.; Baker, P.; Seah, S.Y. Comparison of two metal-dependent pyruvate aldolases related by convergent evolution: substrate specificity, kinetic mechanism, and substrate channeling (2010), Biochemistry, 49, 3774-3782.
[Wang 2005] Wang, W.; Seah, S.Y. Purification and biochemical characterization of a pyruvate-specific class II aldolase, HpaI (2005), Biochemistry, 44, 9447-9455.
[Wang 2008] Wang, W.; Seah, S.Y. The role of a conserved histidine residue in a pyruvate-specific class II aldolase (2008), FEBS Lett., 582, 3385-3388.
[Rea 2007] Rea, D.; Fulop, V.; Bugg, T.D.; Roper, D.I. Structure and mechanism of HpcH: a metal ion dependent class II aldolase from the homoprotocatechuate degradation pathway of Escherichia coli (2007), J. Mol. Biol., 373, 866-876.
[Coincon 2012] Coincon, M.; Wang, W.; Sygusch, J.; Seah, S.Y. Crystal structure of reaction intermediates in pyruvate class II aldolase: substrate cleavage, enolate stabilization, and substrate specificity (2012), J. Biol. Chem., 287, 36208-36221.